arhgap18 (ZFIN:ZDB-GENE-070502-1)
Organism: Danio rerio
Type: Gene Ontology causal activity model

Annotated activities:
- arhgap18 acts causally upstream of or within negative regulation of sprouting angiogenesis [mutant phenotype: PMID 25425145]